Organism: Homo sapiens
Category: Metabolite Pathway / Drug Action

## Description
Abacavir (also known as Ziagen or Epzicom) is an antiviral agent that is used for treating HIV/AID. Cellular enzyme converts abacavir to its activate metabolite, carbovir triphosphate, for inhibiting HIV-1 reverse transcriptase (RT) by competing with dGTP, which is the natural substrate of RT. Without HIV-1 reverse transcriptase, complementary DNA (cDNA) could not be generated; therefore, viral DNA couldn't be completed.

## Metabolites
Abacavir; Adenosine monophosphate; Adenosine triphosphate; Carbovir Triphosphate; Pyrophosphate

## Steps
1. Adenosine triphosphate => Pyrophosphate + Adenosine monophosphate; in Nucleus
2. Abacavir => Carbovir Triphosphate

## References
PMID 23703656

Pathway: Abacavir Action Pathway (SMP0000737, PW000714)